A drug

## Properties
- Formula: C6340H9876N1680O1996S48
- Exact mass: 143018.9533
- Mol weight: 143107.52
- Type: Peptide Monoclonal antibody
- Sequence: (Heavy chain) QVTLKESGPV LVKPTETLTL TCTVSGFSLS RGKMGVSWIR QPPGKALEWL AHIFSSDEKS YRTSLKSRLT ISKDTSKNQV VLTMTNMDPV DTATYYCARI RRGGIDYWGQ GTLVTVSSAS TKGPSVFPLA PCSRSTSEST AALGCLVKDY FPEPVTVSWN SGALTSGVHT FPAVLQSSGL YSLSSVVTVP SSSLGTKTYT CNVDHKPSNT KVDKRVESKY GPPCPPCPAP EFLGGPSVFL FPPKPKDTLM ISRTPEVTCV VVDVSQEDPE VQFNWYVDGV EVHNAKTKPR EEQFNSTYRV VSVLTVLHQD WLNGKEYKCK VSNKGLPSSI EKTISKAKGQ PREPQVYTLP PSQEEMTKNQ VSLTCLVKGF YPSDIAVEWE SNGQPENNYK TTPPVLDSDG SFFLYSRLTV DKSRWQEGNV FSCSVMHEAL HNHYTQKSLS LSLGK (Light chain) QPVLTQPPSL SVSPGQTASI TCSGEKLGDK YAYWYQQKPG QSPVLVMYQD KQRPSGIPER FSGSNSGNTA TLTISGTQAM DEADYYCQAW DSSTAVFGGG TKLTVLGQPK AAPSVTLFPP SSEELQANKA TLVCLISDFY PGAVTVAWKA DSSPVKAGVE TTTPSKQSNN KYAASSYLSL TPEQWKSHRS YSCQVTHEGS TVEKTVAPTE CS (Disulfide bridge: H22-H97, H132-L211, H145-H201, H224-H'224, H227-H'227, H259-H319, H365-H423, H'22-H'97, H'132-L'211, H'145-H'201, H'259-H'319, H'365-H'423, L22-L87, L134-L193, L'22-L'87, L'134-L'193)

## Efficacy
- Anti-inflammatory, Immunomodulator, Anti-mannan-binding lectin serine protease antibody

## Targets
- MASP2

## Pathways of the targets
- Complement and coagulation cascades (hsa04610)

This drug is Narsoplimab (USAN).
KEGG drug D11531
Also called: Narsoplimab-wuug; Yartemlea (TN)

## Classification
- Target-based classification of drugs > Peptidases and inhibitors > Serine peptidases > Chymotrypsin family > MASP2
- New drug approvals in the USA [br08319.html] > New molecular entities and new therapeutic biological products
- New drug approvals in the USA, Europe and Japan [br08328.html] > Approval dates by FDA, EMA and PMDA

## Comment
- Treatment of immunoglobulin A nephropathy
- Product: D11531<US>

## Cross-references
- CAS: 2108782-45-0
- PubChem: 384585507
